Pathway figure: Comparative analysis of calcineurin signaling between Candida dubliniensis and Candida albicans
Paper: Comparative analysis of calcineurin signaling between Candida dubliniensis and Candida albicans. Jing Zhang, et al. Commun Integr Biol. 2012 Mar 1;5(2):122-126. PMC3376044, F1
Automatic matches of the figure's words to Homo sapiens gene names (unchecked): CNA1

Caption: Figure 1. Comparison of the calcineurin pathway in C. albicans and C. dubliniensis. The roles of calcineurin and Crz1 in hyphal growth are unclear in C. albicans (dotted arrows) while their roles in hyphal growth of C. dubliniensis (right panel) are demonstrable. Calcineurin is required for virulence in both Candida species. ER stress responses are controlled by Crz1-dependent and Crz1-independent calcineurin signaling in C. albicans and C. dubliniensis, respectively. Drug tolerance and alkaline pH homeostasis are governed by the Crz1-dependent calcineurin pathway in both Candida species. C. dubliniensis calcineurin plays a larger role (bold arrow) in controlling acidic pH homeostasis compared with C. albicans. In C. albicans calcineurin plays a greater role (bold arrow) in serum survival compared with C. dubliniensis.
